Kinetic measurements of one enzymatic reaction
Saccharomyces cerevisiae: Phosphoric diester hydrolases (EC 3.1.4), CPD1 (P53314). Source: tRNA splicing in yeast and wheat germ. A cyclic phosphodiesterase implicated in the metabolism of ADP-ribose 1'',2''-cyclic phosphate (PMID 7929175).
  - forward direction
Triticum aestivum: Phosphoric diester hydrolases (EC 3.1.4), P62809. Source: tRNA splicing in yeast and wheat germ. A cyclic phosphodiesterase implicated in the metabolism of ADP-ribose 1'',2''-cyclic phosphate (PMID 7929175).
  - forward direction; tissue germ

Reaction: H2O + ADPribose 1'',2''-cyclic phosphate <-> ADPribose 1''-phosphate (SABIO-RK)